Enzyme: Deleted entry
EC 2.4.1.307
Class: Transferases > Glycosyltransferases > Hexosyltransferases

## Comment
- Deleted entry: UDP-Gal:alpha-D-GalNAc-1,3-alpha-D-GalNAc-diphosphoundecaprenol beta-1,3-galactosyltransferase. Now included in EC 2.4.1.122, glycoprotein-N-acetylgalactosamine beta-1,3-galactosyltransferase

## History
- EC 2.4.1.307 created 2013, deleted 2016
